Automatic matches of the figure's words to Homo sapiens gene names (unchecked): LYN, HCK, FGR, SYK, NLRP3, SKAP2, STIM1, CASP1

Caption: LTB4 synthesis requires an increase in intracellular Ca2+ and activation of MAPK signaling. Activation of MAPK signaling required for LTB4 synthesis appears to be independent of the T3SS, and instead is initiated by a currently unknown PAMP and signaling pathway(s) (Signal 1). In response to the T3SS (Signal 2), neutrophils require Ca2+ signaling through SKAP2/PLC/STIM1 to produce LTB4. Macrophages require Ca2+ influx from the extracellular space, with only a partial requirement of STIM1 but not SKAP2 or PLC. Inflammasome activation is not required in neutrophils for LTB4 synthesis but enhances the induction in macrophages. Phagocytosis also enhances LTB4 induction in macrophages, but not in neutrophils. Red boxes indicate factors involved in LTB4 synthesis examined in this study. Blue boxes indicate potential or unknown factors they may be involved but have yet to be tested
Paper: Distinct mechanisms of type 3 secretion system recognition control LTB4 synthesis in neutrophils and macrophages. Amanda Brady, et al. PLoS Pathog. 2024 Oct;20(10). PMC11524448, F8
Pathway figure: T3SS triggered LTB4 synthesis differs between neutrophils and macrophages
